Lipid IV(A) biosynthesis in Burkholderia cenocepacia (strain ATCC BAA-245 / DSM 16553 / LMG 16656 / NCTC 13227 / J2315 / CF5610) (Burkholderia cepacia (strain J2315))

Class: Glycolipid biosynthesis

Sub-pathway: lipid IV(A) from (3R)-3-hydroxytetradecanoyl-[acyl-carrier-protein] and UDP-N-acetyl-alpha-D-glucosamine
Step 1 of 6: Acyl-[acyl-carrier-protein]--UDP-N-acetylglucosamine O-acyltransferase, gene lpxA (BceJ2315_20410), UniProt B4ECL9, EC 2.3.1.129
  a (3R)-hydroxyacyl-[ACP] + UDP-N-acetyl-alpha-D-glucosamine = a UDP-3-O-[(3R)-3-hydroxyacyl]-N-acetyl-alpha-D-glucosamine + holo-[ACP] [RHEA:67812]
  Location: Cytoplasm
  Evidence for the pathway: by sequence model
Step 2 of 6: UDP-3-O-acyl-N-acetylglucosamine deacetylase, gene lpxC (BceJ2315_33930), UniProt B4E5Y5, EC 3.5.1.108
  a UDP-3-O-[(3R)-3-hydroxyacyl]-N-acetyl-alpha-D-glucosamine + H2O = a UDP-3-O-[(3R)-3-hydroxyacyl]-alpha-D-glucosamine + acetate [RHEA:67816]
  Cofactors: Zn(2+)
  Evidence for the pathway: by sequence model
Step 6 of 6: Tetraacyldisaccharide 4'-kinase, gene lpxK (BceJ2315_26970), UniProt B4E9F8, EC 2.7.1.130
  a lipid A disaccharide + ATP = a lipid IVA + ADP + H(+) [RHEA:67840]
  Function: Transfers the gamma-phosphate of ATP to the 4'-position of a tetraacyldisaccharide 1-phosphate intermediate (termed DS-1-P) to form tetraacyldisaccharide 1,4'-bis-phosphate (lipid IVA).
  Evidence for the pathway: by sequence model
